Lipid remodeling during Pi starvation in higher plants
Lipid Trafficking at Membrane Contact Sites During Plant Development and Stress Response. Morgane Michaud, et al. Front Plant Sci. 2019;10:2. PMC6346683, F4

Lipid remodeling during Pi starvation in higher plants. During Pi starvation, phospholipids are partially degraded and replaced by the galactoglycerolipid DGDG synthesized in plastids. DGDG transport from plastids to mitochondria (Mito) occurs at contact sites and is partly mediated by the mitochondrial transmembrane lipoprotein (MTL) complex. Inside this complex, Mic60, located in the inner membrane (IM) of mitochondria, plays a key role in the import of DGDG from plastids and in the export of phosphatidylethanolamine from mitochondria. Mic60 interacts with Tom40 located in the outer membrane (OM) of mitochondria at OM-IM contact sites. Whether the transfer of DGDG to plasma membrane (PM) and vacuole (Vac) occurs at contact sites or via the vesicular transfer pathway is still unknown.
